Thiamine metabolism in Acinetobacter baumannii ATCC 19606 = CIP 70.34 = JCM 6841
Subsystem of Curated model of A. baumannii ATCC 19606 (BioModels MODEL2406250008), a genome-scale metabolic model of Acinetobacter baumannii ATCC 19606 = CIP 70.34 = JCM 6841. It holds 12 reactions and 11 genes.

1. Thiamin hydrolase (R02133), EC 3.5.99.2
   Thiamine + H2O ⇌ 4-Amino-5-hydroxymethyl-2-methylpyrimidine + 5-(2-Hydroxyethyl)-4-methylthiazole + H+  (cytoplasm)
   Genes: PROKKA_01188

2. ATP:4-amino-5-hydroxymethyl-2-methylpyrimidine 5-phosphotransferase (R03471), EC 2.7.1.49
   4-Amino-5-hydroxymethyl-2-methylpyrimidine + ATP → 4-Amino-2-methyl-5-phosphomethylpyrimidine + ADP  (cytoplasm)
   Genes: PROKKA_00374

3. ATP:4-amino-2-methyl-5-phosphomethylpyrimidine phosphotransferase (R04509), EC 2.7.4.7
   4-Amino-2-methyl-5-phosphomethylpyrimidine + ATP → 2-Methyl-4-amino-5-hydroxymethylpyrimidine diphosphate + ADP  (cytoplasm)
   Genes: PROKKA_00374

4. 2-methyl-4-amino-5-hydroxymethylpyrimidine-diphosphate:4-methyl-5-(2-phosphoethyl)-thiazole 2-methyl-4-aminopyridine-5-methenyltransferase (R03223), EC 2.5.1.3
   4-Methyl-5-(2-phosphoethyl)thiazole + 2-Methyl-4-amino-5-hydroxymethylpyrimidine diphosphate → Thiamin monophosphate + Diphosphate  (cytoplasm)
   Genes: PROKKA_02105

5. ATP:thiamin-phosphate phosphotransferase (R00617), EC 2.7.4.16
   Thiamin monophosphate + ATP → Thiamin diphosphate + ADP  (cytoplasm)
   Genes: PROKKA_01290

6. Thiamin diphosphate phosphohydrolase (R00615), EC 3.6.1.15
   Thiamin diphosphate + H2O → Thiamin monophosphate + Orthophosphate  (cytoplasm)
   Genes: PROKKA_00648

7. ATP:4-methyl-5-(2-hydroxyethyl)-thiazole 2-phosphotransferase (R04448), EC 2.7.1.50
   ATP + 5-(2-Hydroxyethyl)-4-methylthiazole ⇌ ADP + 4-Methyl-5-(2-phosphoethyl)thiazole  (cytoplasm)
   Genes: PROKKA_02547

8. 1-Deoxy-D-xylulose-5-phosphate pyruvate-lyase (carboxylating) (R05636), EC 2.2.1.7
   Pyruvate + D-Glyceraldehyde 3-phosphate → 1-Deoxy-D-xylulose 5-phosphate + CO2  (cytoplasm)
   Genes: PROKKA_01536

9. 1-deoxy-D-xylulose 5-phosphate:thiol sulfurtransferase (R10247), EC 2.8.1.10
   1-Deoxy-D-xylulose 5-phosphate + Iminoglycine + Thiocarboxy-[sulfur-carrier protein] ⇌ 2 H2O + Sulfur-carrier protein + 2-[(2R,5Z)-2-Carboxy-4-methylthiazol-5(2H)-ylidene]ethyl phosphate  (cytoplasm)
   Genes: PROKKA_02358

10. L-cysteine:[ThiI] sulfurtransferase (R07460), EC 2.8.1.7
   L-Cysteine + [Enzyme]-cysteine ⇌ L-Alanine + [Enzyme]-S-sulfanylcysteine  (cytoplasm)
   Genes: PROKKA_03046

11. glycine:oxygen oxidoreductase (R07463), EC 1.4.3.19
   Glycine + Oxygen → Iminoglycine + Hydrogen peroxide  (cytoplasm)
   Genes: PROKKA_00132

12. thiamine biosynthesis protein ThiC (R623)
   Aminoimidazole ribotide → 4-Amino-5-hydroxymethyl-2-methylpyrimidine  (cytoplasm)
   Genes: PROKKA_00873